PDGFR-beta signaling pathway (part 1 of 5)
Source: NCI Pathway Interaction Database, through Pathway Commons. Organism: Homo sapiens.
Genes (169): ABI1, ABI2, ABL1, ACTA2, ACTN4, ACTR2, ACTR3, ADAP1, AFDN, AKT1, AKT2, AKT3, APC, ARAP1, ARAP3, ARF6, ARFGAP1, ARHGAP35, ARHGDIA, ARHGEF4, ARPC1B, ARPC2, ARPC3, ARPC4, ARPC5, BAIAP2, BLK, BLNK, BRAF, BRK1, BTK, CALM1, CALM2, CALM3, CBL, CHN2, CRK, CSK, CYFIP2, CYTH1, CYTH2, CYTH3, DNM2, DOCK4, DOK1, EIF2AK2, ELK1, EPS8, FGR, FOS, FYN, GAB1, GRAP2, GRB10, GRB2, GSN, HCK, HRAS, ITGAV, ITGB3, ITK, JAK2, JUN, JUND, KIRREL1, KRAS, KSR1, LAT, LCK, LCP2, LRP1, LYN, MAP2K1, MAP2K2, MAP2K4, MAP2K7, MAPK1, MAPK10, MAPK3, MAPK8, MAPK9, MTOR, MYC, MYOCD, NCK1, NCK2, NCKAP1, NFATC2, NHERF1, NHERF2, NPHS1, NPHS2, NRAS, PAG1, PAK1, PDGFB, PDGFRB, PDPK1, PIK3CA, PIK3CB, PIK3CG, PIK3R1, PIK3R6, PIN1, PLCB1, PLCB2, PLCB3, PLCG1, PLCG2, PPP2CA, PPP2R1A, PPP2R2B, PRKCA, PRKCB, PRKCD, PRKCE, PRKCG, PRKCH, PRKCQ, PRRT2, PTEN, PTK2, PTK2B, PTPN11, PTPRJ, RAB4A, RAB5A, RAC1, RAF1, RAP1A, RAP1B, RAPGEF1, RASA1, RASGRP1, RASGRP2, RHOA, RPS6KA3, RRAS, S1PR1, SFN, SGK1, SHC1, SIPA1, SLA, SOS1, SPHK1, SRC, SRF, STAT1, STAT3, STAT5A, STAT5B, SYK, TAGLN, TRPC3, USP6NL, VAV1, VAV2, WASF1, WASF2, WASL, YES1, YWHAB, YWHAE, YWHAG, YWHAH, YWHAQ, YWHAZ, ZAP70
Small molecules (6): 1D-myo-inositol 1,4,5-trisphosphate; Ca ++; Ceramide; GTP; sphingosine; sphingosine 1-phosphate
These relations were computed from reaction records, so a cited paper may support only one of the underlying steps.

Binary relations derived from the pathway's reactions:
Ceramide affects MAPK10, MAPK9 [PMID 8878481, 9362518, 10318845, 10748139, 11279271, 11389443 and 19 more]; MAPK8 [PMID 8702918, 8878481, 9362518, 10318845, 10748139, 10962008 and 21 more].
Ca ++ affects MAPK1, MAPK3 [PMID 1330321, 7898932, 7992057, 8223433, 8226933, 8248196 and 72 more]; PRKCA [PMID 8486706, 8903320, 9296496, 9398617, 11704645, 11940581 and 6 more]; SPHK1 [PMID 10463951].
GTP affects ABI1, WASF2 [PMID 11777939, 12181570, 14765121, 15039778, 15048123, 15657136 and 5 more]; ARAP1 [PMID 19589776]; ARHGAP35 [PMID 17129786]; BLK, FGR, HCK, LYN, YES1 [PMID 11160627, 11230698, 11709084, 11726541, 17349748]; BRAF [PMID 1386920, 7758431, 8073291, 8601312, 9560161, 10976102 and 27 more]; BRK1, CYFIP2, NCKAP1 [PMID 11777939, 12181570, 14765121, 15039778, 15048123, 15657136 and 6 more]; FYN [PMID 11160627, 11230698, 11709084, 11726541, 11777936, 17349748 and 1 more]; GAB1, PDGFB, PDGFRB [PMID 20332103]; LCK [PMID 1655887, 2470098, 7509794, 8025955, 8642247, 9029085 and 17 more]; MAP2K4 [PMID 7600582, 7992057, 8910292, 9305638, 9889102, 10385525 and 10 more]; MAP2K7 [PMID 11847100, 16076903]; MAPK10 [PMID 8878481, 9362518, 10318845, 10748139, 11279271, 11389443 and 19 more]; MAPK1, MAPK3 [PMID 1330321, 7898932, 7992057, 8223433, 8226933, 8248196 and 68 more]; MAPK8 [PMID 7600581, 7600582, 7652575, 8805275, 8878481, 8910292 and 43 more]; MAPK9 [PMID 8878481, 9362518, 10318845, 10748139, 11279271, 11389443 and 20 more]; NCK1 [PMID 9764820, 11689432, 12006652, 16049136, 20332103]; NCK2 [PMID 12006652, 20332103]; RAF1 [PMID 1386920, 1639773, 1708096, 1990291, 1996324, 7758431 and 48 more]; SFN, YWHAB, YWHAE, YWHAG, YWHAH, YWHAQ, YWHAZ [PMID 7760835, 8601312, 10205168, 11313479, 11864996, 11980723 and 5 more]; SRC [PMID 7513258, 10397732, 10675331, 11136732, 11160627, 11230698 and 18 more]; VAV2 [PMID 15485841, 18422604]; WASL [PMID 8625410, 8643625, 10219243, 10995437, 15788770, 20332103].
sphingosine 1-phosphate affects BLK, FGR, FYN, HCK, LCK, LYN, YES1 [PMID 11160627, 11230698, 11709084, 11726541, 17349748]; MAPK1, MAPK3 [PMID 1330321, 7898932, 7992057, 8223433, 8226933, 8248196 and 71 more]; RAC1 [PMID 7627555, 9808620, 9854026, 9860979, 10640397, 10727406 and 50 more]; S1PR1 [PMID 24399507]; SRC [PMID 11160627, 11230698, 11709084, 11726541, 17158356, 17349748].
ABI1 changes the state of ACTR2, ACTR3, ARPC1B, ARPC2, ARPC3, ARPC4, ARPC5 [PMID 10219243, 10995437, 12181570, 14699061, 15048123, 15657136 and 7 more]; RAC1 [PMID 7753201, 7980444, 8276860, 8297393, 8352776, 8643598 and 59 more].
ABL1 changes the state of ABI1 [PMID 11777939, 12181570, 14765121, 15039778, 15048123, 15657136 and 34 more]; BRK1, CYFIP2, NCKAP1 [PMID 11777939, 12181570, 14765121, 15039778, 15048123, 15657136 and 1 more]; EPS8 [PMID 15039778]; PDGFB [PMID 19275932]; RAC1 [PMID 7627555, 9808620, 9860979, 10727406, 11257116, 11335711 and 41 more].
AFDN changes the state of PDGFB [PMID 7545675, 11896619, 17971444].
AKT1 changes the state of RAC1 [PMID 7627555, 9808620, 9860979, 10617634, 10727406, 11257116 and 45 more].
Each of APC, ARHGDIA changes the state of RAC1 [PMID 7753201, 7980444, 8276860, 8297393, 8352776, 8643598 and 59 more].
ARAP1 changes the state of RHOA [PMID 7479768, 7673236, 8021274, 8537347, 8649427, 9305890 and 76 more].
ARF6 changes the state of RAC1 [PMID 7753201, 7980444, 8276860, 8297393, 8352776, 8643598 and 69 more].
ARHGAP35 changes the state of RHOA [PMID 7479768, 7673236, 8021274, 8537347, 8649427, 9305890 and 77 more].
ARHGEF4 changes the state of RAC1 [PMID 7479768, 7721814, 7753201, 7980444, 8276860, 8297393 and 161 more].
BAIAP2 changes the state of ABI1, BRK1, CYFIP2, NCKAP1, WASF2 [PMID 11777939, 12181570, 14765121, 15039778, 15048123, 15657136 and 5 more].
Each of BLK, FGR changes the state of ARFGAP1 [PMID 1708307, 8125934, 8316840, 8903320, 9115251, 9388229 and 14 more]; CALM1, CALM2, CALM3 [PMID 1708307, 8125934, 8316840, 8903320, 9115251, 9398617 and 16 more]; CHN2 [PMID 1708307, 8125934, 8316840, 8903320, 9115251, 9398617 and 14 more]; HRAS [PMID 1379346, 1708307, 7637786, 7684828, 7828890, 8125934 and 44 more]; KRAS [PMID 1708307, 8125934, 8316840, 8903320, 9115251, 9398617 and 16 more]; NFATC2 [PMID 1708307, 8125934, 8316840, 8903320, 9115251, 9398617 and 14 more]; NRAS [PMID 1379346, 1708307, 8125934, 8316840, 8903320, 9115251 and 24 more]; PRKCA [PMID 1708307, 8125934, 8316840, 8319594, 8486706, 8903320 and 22 more]; PRKCB, PRKCG [PMID 1708307, 8125934, 8316840, 8319594, 8903320, 9115251 and 16 more]; PRKCD [PMID 1708307, 7935392, 8125934, 8316840, 8319594, 8903320 and 21 more]; PRKCE [PMID 1708307, 7737351, 8125934, 8316840, 8319594, 8486706 and 20 more]; PRKCH [PMID 1708307, 8125934, 8316840, 8319594, 8903320, 9115251 and 14 more]; PRKCQ [PMID 1708307, 3919143, 8125934, 8316840, 8319594, 8903320 and 20 more]; PRRT2 [PMID 1708307, 8125934, 8316840, 8903320, 9115251, 9398617 and 15 more]; RASGRP1 [PMID 1708307, 8125934, 8316840, 8903320, 9115251, 9398617 and 15 more]; RASGRP2 [PMID 1708307, 8125934, 8316840, 8903320, 9115251, 9398617 and 15 more]; RRAS [PMID 1708307, 8125934, 8316840, 8903320, 9115251, 9228027 and 22 more]; TRPC3 [PMID 1708307, 8125934, 8316840, 8903320, 9115251, 9398617 and 14 more].
BLNK changes the state of ARFGAP1 [PMID 1319997, 1708307, 2558572, 3144974, 8125934, 8316840 and 21 more]; CALM1, CALM2, CALM3 [PMID 1319997, 1708307, 2558572, 3144974, 8125934, 8316840 and 23 more]; CHN2 [PMID 1319997, 1708307, 2558572, 3144974, 8125934, 8316840 and 21 more]; HRAS [PMID 1319997, 1379346, 1708307, 2558572, 3144974, 7637786 and 51 more]; KRAS [PMID 1319997, 1708307, 2558572, 3144974, 8125934, 8316840 and 23 more]; NFATC2 [PMID 1319997, 1708307, 2558572, 3144974, 8125934, 8316840 and 21 more]; NRAS [PMID 1319997, 1379346, 1708307, 2558572, 3144974, 8125934 and 31 more]; PRKCA [PMID 1319997, 1374290, 1376928, 1599430, 1705565, 1708307 and 48 more]; PRKCB [PMID 1319997, 1374290, 1376928, 1599430, 1705565, 1708307 and 39 more]; PRKCD [PMID 1319997, 1374290, 1376928, 1599430, 1705565, 1708307 and 38 more]; PRKCE [PMID 1319997, 1374290, 1376928, 1599430, 1705565, 1708307 and 38 more]; PRKCG [PMID 1319997, 1374290, 1376928, 1599430, 1705565, 1708307 and 35 more]; PRKCH [PMID 1319997, 1374290, 1376928, 1599430, 1705565, 1708307 and 32 more]; PRKCQ [PMID 1319997, 1374290, 1376928, 1599430, 1705565, 1708307 and 38 more]; PRRT2 [PMID 1319997, 1708307, 2558572, 3144974, 8125934, 8316840 and 22 more]; RASGRP1 [PMID 1319997, 1374290, 1376928, 1599430, 1705565, 1708307 and 40 more]; RASGRP2 [PMID 1319997, 1374290, 1376928, 1599430, 1705565, 1708307 and 34 more]; RRAS [PMID 1319997, 1708307, 2558572, 3144974, 8125934, 8316840 and 29 more]; TRPC3 [PMID 1319997, 1374290, 1376928, 1599430, 1705565, 1708307 and 36 more].
BRAF changes the state of KSR1, SFN, YWHAB, YWHAE, YWHAG, YWHAH, YWHAQ, YWHAZ [PMID 7706312, 7731720, 7760835, 12932319, 19541618, 19727074 and 1 more]; MAP2K1 [PMID 1330321, 7565670, 7565795, 7706312, 7731720, 7731726 and 191 more]; MAP2K2 [PMID 7565670, 7565795, 7706312, 7731720, 7760801, 7760835 and 136 more]; MAPK1, MAPK3 [PMID 1330321, 3287375, 7898932, 7992057, 8223433, 8226933 and 107 more].
Each of BRK1, CYFIP2, NCKAP1, WASF2 changes the state of ACTR2, ACTR3, ARPC1B, ARPC2, ARPC3, ARPC4, ARPC5 [PMID 10219243, 10995437, 12181570, 15048123, 15657136, 17164293 and 5 more].
BTK changes the state of ARFGAP1 [PMID 1319997, 1708307, 2558572, 3144974, 8125934, 8316840 and 21 more]; CALM1, CALM2, CALM3 [PMID 1319997, 1708307, 2558572, 3144974, 8125934, 8316840 and 23 more]; CHN2 [PMID 1319997, 1708307, 2558572, 3144974, 8125934, 8316840 and 21 more]; HRAS [PMID 1319997, 1379346, 1708307, 2558572, 3144974, 7637786 and 51 more]; KRAS [PMID 1319997, 1708307, 2558572, 3144974, 8125934, 8316840 and 23 more]; NFATC2 [PMID 1319997, 1708307, 2558572, 3144974, 8125934, 8316840 and 21 more]; NRAS [PMID 1319997, 1379346, 1708307, 2558572, 3144974, 8125934 and 31 more]; PRKCA [PMID 1319997, 1374290, 1376928, 1599430, 1705565, 1708307 and 54 more]; PRKCB [PMID 1319997, 1374290, 1376928, 1599430, 1705565, 1708307 and 45 more]; PRKCD [PMID 1319997, 1374290, 1376928, 1599430, 1705565, 1708307 and 54 more]; PRKCE [PMID 1319997, 1374290, 1376928, 1599430, 1705565, 1708307 and 45 more]; PRKCG [PMID 1319997, 1374290, 1376928, 1599430, 1705565, 1708307 and 35 more]; PRKCH [PMID 1319997, 1374290, 1376928, 1599430, 1705565, 1708307 and 32 more]; PRKCQ [PMID 1319997, 1374290, 1376928, 1599430, 1705565, 1708307 and 47 more]; PRRT2 [PMID 1319997, 1708307, 2558572, 3144974, 8125934, 8316840 and 22 more]; RASGRP1 [PMID 1319997, 1374290, 1376928, 1599430, 1705565, 1708307 and 48 more]; RASGRP2 [PMID 1319997, 1374290, 1376928, 1599430, 1705565, 1708307 and 42 more]; RRAS [PMID 1319997, 1708307, 2558572, 3144974, 8125934, 8316840 and 29 more]; TRPC3 [PMID 1319997, 1374290, 1376928, 1599430, 1705565, 1708307 and 43 more].
CBL changes the state of ARFGAP1 [PMID 1708307, 8125934, 8316840, 8903320, 9115251, 9388229 and 14 more]; CALM1, CALM2, CALM3 [PMID 1708307, 8125934, 8316840, 8903320, 9115251, 9398617 and 16 more]; CHN2 [PMID 1708307, 8125934, 8316840, 8903320, 9115251, 9398617 and 14 more]; HRAS [PMID 1379346, 1708307, 7637786, 7684828, 7828890, 8125934 and 44 more]; KRAS [PMID 1708307, 8125934, 8316840, 8903320, 9115251, 9398617 and 16 more]; NFATC2 [PMID 1708307, 8125934, 8316840, 8903320, 9115251, 9398617 and 14 more]; NRAS [PMID 1379346, 1708307, 8125934, 8316840, 8903320, 9115251 and 24 more]; PRKCA [PMID 1334462, 1708307, 2196173, 8125934, 8316840, 8319594 and 26 more]; PRKCB [PMID 1334462, 1708307, 2196173, 8125934, 8316840, 8319594 and 20 more]; PRKCD [PMID 1334462, 1708307, 2196173, 7499357, 7935392, 8125934 and 34 more]; PRKCE [PMID 1334462, 1708307, 2196173, 7737351, 8125934, 8316840 and 25 more]; PRKCG [PMID 1708307, 8125934, 8316840, 8319594, 8903320, 9115251 and 16 more]; PRKCH [PMID 1708307, 8125934, 8316840, 8319594, 8903320, 9115251 and 14 more]; PRKCQ [PMID 1334462, 1708307, 2196173, 3919143, 8125934, 8316840 and 27 more]; PRRT2 [PMID 1708307, 8125934, 8316840, 8903320, 9115251, 9398617 and 15 more]; RASGRP1 [PMID 1334462, 1708307, 2196173, 8125934, 8316840, 8903320 and 21 more]; RASGRP2 [PMID 1334462, 1708307, 2196173, 8125934, 8316840, 8903320 and 21 more]; RRAS [PMID 1708307, 8125934, 8316840, 8903320, 9115251, 9228027 and 22 more]; TRPC3 [PMID 1334462, 1708307, 2196173, 8125934, 8316840, 8903320 and 19 more].
CHN2 changes the state of RAC1 [PMID 1903516, 7479768, 7673236, 7753201, 7835339, 7980444 and 136 more].
CRK changes the state of RAC1 [PMID 7479768, 7627555, 7721814, 7753201, 8643598, 8810315 and 157 more]; RAPGEF1 [PMID 10976102, 15254236, 15504743, 16170364, 18422604].
CSK changes the state of LCK [PMID 1639064, 1696179, 2141684, 2415973, 2503711, 3352600 and 78 more]; SRC [PMID 1383688, 1696179, 2136766, 2415973, 7477410, 7578094 and 404 more].
DOK1 changes the state of CSK [PMID 16537894].
EPS8 changes the state of RAB5A [PMID 11099046, 11703925, 15152255, 16423831]; RAC1 [PMID 7753201, 7980444, 8276860, 8297393, 8352776, 8643598 and 59 more].
FYN changes the state of ARFGAP1 [PMID 1708307, 8125934, 8316840, 8903320, 9115251, 9388229 and 14 more]; CALM1, CALM2, CALM3 [PMID 1708307, 8125934, 8316840, 8903320, 9115251, 9398617 and 16 more]; CHN2 [PMID 1708307, 8125934, 8316840, 8903320, 9115251, 9398617 and 15 more]; HRAS [PMID 1371879, 1377053, 1379346, 1569084, 1708307, 1721591 and 143 more]; KRAS [PMID 1371879, 1377053, 1569084, 1708307, 1721591, 1898771 and 121 more]; NFATC2 [PMID 1708307, 8125934, 8316840, 8903320, 9115251, 9398617 and 14 more]; NRAS [PMID 1371879, 1377053, 1379346, 1569084, 1708307, 1721591 and 127 more]; PRKCA [PMID 1334462, 1708307, 2196173, 8125934, 8316840, 8319594 and 26 more]; PRKCB [PMID 1334462, 1708307, 2196173, 8125934, 8316840, 8319594 and 20 more]; PRKCD [PMID 1334462, 1708307, 2196173, 7499357, 7935392, 8125934 and 35 more]; PRKCE [PMID 1334462, 1708307, 2196173, 7737351, 8125934, 8316840 and 25 more]; PRKCG [PMID 1708307, 8125934, 8316840, 8319594, 8903320, 9115251 and 16 more]; PRKCH [PMID 1708307, 8125934, 8316840, 8319594, 8903320, 9115251 and 14 more]; PRKCQ [PMID 1334462, 1708307, 2196173, 3919143, 8125934, 8316840 and 27 more]; PRRT2 [PMID 1708307, 8125934, 8316840, 8903320, 9115251, 9398617 and 15 more]; RAC1 [PMID 1374684, 1381348, 2466336, 2833705, 7479768, 7543144 and 293 more]; RASGRP1 [PMID 1334462, 1708307, 2196173, 8125934, 8316840, 8903320 and 21 more]; RASGRP2 [PMID 1334462, 1708307, 2196173, 8125934, 8316840, 8903320 and 21 more]; RHOA [PMID 1374684, 1381348, 2466336, 2833705, 7479768, 7543144 and 201 more]; RRAS [PMID 1708307, 7997267, 8125934, 8316840, 8903320, 9032297 and 28 more]; STAT3 [PMID 8626374, 9153303, 9305919, 9344858, 9355737, 9484840 and 420 more]; TRPC3 [PMID 1334462, 1708307, 2196173, 8125934, 8316840, 8903320 and 19 more]; VAV2 [PMID 1374684, 1381348, 1708307, 2466336, 2833705, 7543144 and 136 more].
GAB1 changes the state of ABI1 [PMID 1374684, 1381348, 1652056, 2466336, 2833705, 7543144 and 163 more]; ABI2, WASF1 [PMID 1374684, 1381348, 1652056, 2466336, 2833705, 7543144 and 151 more]; ACTR2, ACTR3, ARPC1B, ARPC2, ARPC3, ARPC4, ARPC5 [PMID 15048123, 15657136, 17182853, 20332103]; ADAP1 [PMID 1652056, 7982920, 8052307, 9029085, 9307042, 9593664 and 24 more]; AKT1 [PMID 1374684, 1381348, 1652056, 2466336, 2833705, 7543144 and 193 more]; AKT2 [PMID 1374684, 1381348, 1652056, 2466336, 2833705, 7543144 and 149 more]; AKT3 [PMID 1374684, 1381348, 1652056, 2466336, 2833705, 7543144 and 144 more]; APC, ARHGEF4 [PMID 1652056, 7982920, 8052307, 9029085, 9307042, 9593664 and 24 more]; ARAP3 [PMID 1652056, 7982920, 8052307, 9029085, 9307042, 9593664 and 24 more]; ARF6 [PMID 1652056, 7982920, 8052307, 9029085, 9307042, 9593664 and 27 more]; BRK1, CYFIP2, NCKAP1, WASF2 [PMID 1374684, 1381348, 1652056, 2466336, 2833705, 7543144 and 159 more]; BTK [PMID 1374684, 1381348, 1652056, 2466336, 2833705, 7543144 and 159 more]; CYTH1 [PMID 1652056, 7982920, 8052307, 9029085, 9072969, 9307042 and 25 more]; CYTH2 [PMID 1652056, 7982920, 8052307, 9029085, 9072969, 9307042 and 27 more]; CYTH3 [PMID 1652056, 7982920, 8052307, 9029085, 9072969, 9307042 and 28 more]; DOK1 [PMID 1652056, 7982920, 8052307, 9029085, 9307042, 9593664 and 25 more]; EPS8 [PMID 1652056, 7982920, 8052307, 9029085, 9307042, 9593664 and 29 more]; GSN [PMID 1652056, 7982920, 8052307, 8744948, 9029085, 9307042 and 24 more]; HRAS [PMID 1549362, 1652056, 2116237, 2121370, 2833817, 7637787 and 55 more]; ITK [PMID 1374684, 1381348, 1652056, 2466336, 2833705, 7543144 and 147 more]; MTOR [PMID 1652056, 7982920, 8052307, 9029085, 9307042, 9593664 and 27 more]; PDPK1 [PMID 1374684, 1381348, 1652056, 2466336, 2833705, 7543144 and 147 more]; PIK3CA [PMID 1375946, 1381348, 1652056, 1718989, 7499247, 7513258 and 70 more]; RAC1 [PMID 1374684, 1381348, 1652056, 2466336, 2833705, 7479768 and 354 more]; SGK1 [PMID 1652056, 7982920, 8052307, 9029085, 9307042, 9593664 and 25 more]; SOS1 [PMID 1374684, 1381348, 1652056, 2466336, 2833705, 7543144 and 167 more]; VAV2 [PMID 1374684, 1381348, 1652056, 2466336, 2833705, 7543144 and 155 more].
GRAP2 changes the state of ABI1 [PMID 1374684, 1381348, 1652056, 2466336, 2833705, 7543144 and 163 more]; ABI2, WASF1 [PMID 1374684, 1381348, 1652056, 2466336, 2833705, 7543144 and 151 more]; ADAP1 [PMID 1652056, 7982920, 8052307, 9029085, 9307042, 9593664 and 24 more]; AKT1 [PMID 1374684, 1381348, 1652056, 2466336, 2833705, 7543144 and 183 more]; AKT2 [PMID 1374684, 1381348, 1652056, 2466336, 2833705, 7543144 and 149 more]; AKT3 [PMID 1374684, 1381348, 1652056, 2466336, 2833705, 7543144 and 144 more]; APC, ARHGEF4 [PMID 1652056, 7982920, 8052307, 9029085, 9307042, 9593664 and 24 more]; ARAP3 [PMID 1652056, 7982920, 8052307, 9029085, 9307042, 9593664 and 24 more]; ARF6 [PMID 1652056, 7982920, 8052307, 9029085, 9307042, 9593664 and 27 more]; ARFGAP1 [PMID 1708307, 8125934, 8316840, 8903320, 9115251, 9388229 and 14 more]; BRK1, CYFIP2, NCKAP1, WASF2 [PMID 1374684, 1381348, 1652056, 2466336, 2833705, 7543144 and 159 more]; BTK [PMID 1374684, 1381348, 1652056, 2466336, 2833705, 7518558 and 157 more]; CALM1, CALM2, CALM3 [PMID 1708307, 8125934, 8316840, 8903320, 9115251, 9398617 and 16 more]; CHN2 [PMID 1708307, 8125934, 8316840, 8903320, 9115251, 9398617 and 14 more]; CYTH1 [PMID 1652056, 7982920, 8052307, 9029085, 9072969, 9307042 and 25 more]; CYTH2 [PMID 1652056, 7982920, 8052307, 9029085, 9072969, 9307042 and 27 more]; CYTH3 [PMID 1652056, 7982920, 8052307, 9029085, 9072969, 9307042 and 28 more]; DOK1 [PMID 1652056, 7982920, 8052307, 9029085, 9307042, 9593664 and 25 more]; EPS8 [PMID 1652056, 7982920, 8052307, 9029085, 9307042, 9593664 and 29 more]; GAB1 [PMID 1374684, 1381348, 1652056, 2466336, 2833705, 7543144 and 147 more]; GSN [PMID 1652056, 7982920, 8052307, 8744948, 9029085, 9307042 and 24 more]; HRAS [PMID 1379346, 1549362, 1652056, 1708307, 2116237, 2121370 and 106 more]; ITK [PMID 1652056, 7518558, 7982920, 8052307, 8629002, 8630736 and 29 more]; KRAS [PMID 1708307, 8125934, 8316840, 8903320, 9115251, 9398617 and 16 more]; MTOR [PMID 1652056, 7982920, 8052307, 9029085, 9307042, 9593664 and 27 more]; NFATC2 [PMID 1708307, 8125934, 8316840, 8903320, 9115251, 9398617 and 14 more]; NRAS [PMID 1379346, 1708307, 8125934, 8316840, 8903320, 9115251 and 24 more]; PDPK1 [PMID 1374684, 1381348, 1652056, 2466336, 2833705, 7543144 and 146 more]; PIK3CA [PMID 1652056, 7982920, 8052307, 9029085, 9307042, 9593664 and 23 more]; PRKCA [PMID 1334462, 1708307, 2196173, 7612269, 8034732, 8125934 and 31 more].
GRAP2 changes the state of PRKCB [PMID 1334462, 1708307, 2196173, 7612269, 8034732, 8125934 and 25 more]; PRKCD [PMID 1334462, 1708307, 2196173, 7499357, 7612269, 7935392 and 39 more]; PRKCE [PMID 1334462, 1708307, 2196173, 7612269, 7737351, 8034732 and 30 more]; PRKCG [PMID 1708307, 8125934, 8316840, 8319594, 8903320, 9115251 and 16 more]; PRKCH [PMID 1708307, 8125934, 8316840, 8319594, 8903320, 9115251 and 14 more]; PRKCQ [PMID 1334462, 1708307, 2196173, 3919143, 7612269, 8034732 and 32 more]; PRRT2 [PMID 1708307, 8125934, 8316840, 8903320, 9115251, 9398617 and 15 more]; RAC1 [PMID 1374684, 1381348, 1652056, 2466336, 2833705, 7543144 and 210 more]; RASGRP1 [PMID 1334462, 1708307, 2196173, 7612269, 8034732, 8125934 and 26 more]; RASGRP2 [PMID 1334462, 1708307, 2196173, 7612269, 8034732, 8125934 and 26 more]; RRAS [PMID 1708307, 8125934, 8316840, 8903320, 9115251, 9228027 and 22 more]; SGK1 [PMID 1652056, 7982920, 8052307, 9029085, 9307042, 9593664 and 25 more]; SOS1 [PMID 1374684, 1381348, 1652056, 2466336, 2833705, 7543144 and 156 more]; TRPC3 [PMID 1334462, 1708307, 2196173, 7612269, 8034732, 8125934 and 24 more]; VAV2 [PMID 1374684, 1381348, 1652056, 2466336, 2833705, 7543144 and 145 more].
GRB2 changes the state of ABI1 [PMID 1372019, 1374684, 1381348, 1652056, 2466336, 2833705 and 168 more]; ABI2, WASF1 [PMID 1372019, 1374684, 1381348, 1652056, 2466336, 2833705 and 156 more]; ADAP1 [PMID 1652056, 7982920, 8052307, 9029085, 9307042, 9593664 and 24 more]; AKT1 [PMID 1372019, 1374684, 1381348, 1652056, 2466336, 2833705 and 198 more]; AKT2 [PMID 1372019, 1374684, 1381348, 1652056, 2466336, 2833705 and 154 more]; AKT3 [PMID 1372019, 1374684, 1381348, 1652056, 2466336, 2833705 and 149 more]; APC, ARHGEF4 [PMID 1652056, 7982920, 8052307, 9029085, 9307042, 9593664 and 24 more]; ARAP3 [PMID 1652056, 7982920, 8052307, 9029085, 9307042, 9593664 and 24 more]; ARF6 [PMID 1652056, 7982920, 8052307, 9029085, 9307042, 9593664 and 27 more]; BRK1, CYFIP2, NCKAP1, WASF2 [PMID 1372019, 1374684, 1381348, 1652056, 2466336, 2833705 and 164 more]; BTK [PMID 1372019, 1374684, 1381348, 1652056, 2466336, 2833705 and 157 more]; CYTH1 [PMID 1652056, 7982920, 8052307, 9029085, 9072969, 9307042 and 25 more]; CYTH2 [PMID 1652056, 7982920, 8052307, 9029085, 9072969, 9307042 and 27 more]; CYTH3 [PMID 1652056, 7982920, 8052307, 9029085, 9072969, 9307042 and 28 more]; DOK1 [PMID 1652056, 7982920, 8052307, 9029085, 9307042, 9593664 and 26 more]; EPS8, SOS1 [PMID 1652056, 7982920, 8052307, 9029085, 9307042, 9593664 and 29 more]; GAB1 [PMID 1652056, 7982920, 8052307, 9029085, 9307042, 9593664 and 33 more]; GSN [PMID 1652056, 7982920, 8052307, 8744948, 9029085, 9307042 and 24 more]; HRAS [PMID 1371879, 1377053, 1379346, 1460037, 1532814, 1549362 and 247 more]; ITK [PMID 1652056, 7518558, 7982920, 8052307, 8629002, 8630736 and 29 more]; KRAS [PMID 1371879, 1377053, 1460037, 1532814, 1569084, 1604323 and 143 more]; MTOR [PMID 1614535, 1652056, 7982920, 8052307, 9029085, 9307042 and 30 more]; NRAS [PMID 1371879, 1377053, 1379346, 1460037, 1532814, 1569084 and 142 more]; PDPK1 [PMID 1372019, 1374684, 1381348, 1652056, 2466336, 2833705 and 151 more]; PIK3CA [PMID 1375946, 1381348, 1652056, 1718989, 7499247, 7513258 and 62 more]; PRKCA [PMID 1334462, 1374290, 1376928, 1599430, 1705565, 2011584 and 32 more]; PRKCD [PMID 1334462, 1374290, 1376928, 1599430, 1705565, 2011584 and 33 more]; PRKCE [PMID 1334462, 1374290, 1376928, 1599430, 1705565, 2011584 and 23 more]; RAC1 [PMID 1372019, 1374684, 1381348, 1652056, 2466336, 2833705 and 328 more]; SGK1 [PMID 1652056, 7982920, 8052307, 9029085, 9307042, 9593664 and 25 more].
GRB2 changes the state of VAV2 [PMID 1372019, 1374684, 1381348, 1652056, 2466336, 2833705 and 150 more].
HCK changes the state of ARFGAP1 [PMID 1708307, 8125934, 8316840, 8903320, 9115251, 9388229 and 14 more]; CALM1, CALM2, CALM3 [PMID 1708307, 8125934, 8316840, 8903320, 9115251, 9398617 and 16 more]; CHN2 [PMID 1708307, 8125934, 8316840, 8903320, 9115251, 9398617 and 14 more]; HRAS [PMID 1379346, 1708307, 7637786, 7684828, 7828890, 8125934 and 44 more]; KRAS [PMID 1708307, 8125934, 8316840, 8903320, 9115251, 9398617 and 22 more]; NFATC2 [PMID 1708307, 8125934, 8316840, 8903320, 9115251, 9398617 and 14 more]; NRAS [PMID 1379346, 1708307, 8125934, 8316840, 8903320, 9115251 and 24 more]; PRKCA [PMID 1334462, 1708307, 2196173, 8125934, 8316840, 8319594 and 26 more]; PRKCB [PMID 1334462, 1708307, 2196173, 8125934, 8316840, 8319594 and 20 more]; PRKCD [PMID 1334462, 1708307, 2196173, 7499357, 7935392, 8125934 and 35 more]; PRKCE [PMID 1334462, 1708307, 2196173, 7737351, 8125934, 8316840 and 25 more]; PRKCG [PMID 1708307, 8125934, 8316840, 8319594, 8903320, 9115251 and 16 more]; PRKCH [PMID 1708307, 8125934, 8316840, 8319594, 8903320, 9115251 and 14 more]; PRKCQ [PMID 1334462, 1708307, 2196173, 3919143, 8125934, 8316840 and 27 more]; PRRT2 [PMID 1708307, 8125934, 8316840, 8903320, 9115251, 9398617 and 15 more]; RASGRP1 [PMID 1334462, 1708307, 2196173, 8125934, 8316840, 8903320 and 21 more]; RASGRP2 [PMID 1334462, 1708307, 2196173, 8125934, 8316840, 8903320 and 21 more]; RRAS [PMID 1708307, 8125934, 8316840, 8903320, 9115251, 9228027 and 22 more]; STAT3 [PMID 7521688, 8977235, 9226159, 9344858, 9484840, 9864153 and 7 more]; TRPC3 [PMID 1334462, 1708307, 2196173, 8125934, 8316840, 8903320 and 19 more]; VAV2 [PMID 1374684, 1381348, 2466336, 2833705, 7543144, 7624799 and 129 more].
HRAS changes the state of ABI1 [PMID 1652056, 7982920, 8052307, 9029085, 9307042, 9593664 and 38 more]; ABI2, WASF1 [PMID 1652056, 7982920, 8052307, 9029085, 9307042, 9593664 and 25 more]; ADAP1 [PMID 1652056, 7982920, 8052307, 9029085, 9307042, 9593664 and 24 more]; AKT1 [PMID 1652056, 7637810, 7982920, 8052307, 8524413, 8617294 and 63 more]; AKT2, AKT3 [PMID 1652056, 7982920, 8052307, 9029085, 9307042, 9512493 and 24 more]; APC, ARHGEF4 [PMID 1652056, 7982920, 8052307, 9029085, 9307042, 9593664 and 24 more]; ARAP3 [PMID 1652056, 7982920, 8052307, 9029085, 9307042, 9593664 and 24 more]; ARF6 [PMID 1652056, 7982920, 8052307, 9029085, 9307042, 9593664 and 27 more]; BRAF [PMID 1386920, 7758431, 8073291, 8601312, 9560161, 11278445 and 39 more]; BRK1, CYFIP2, NCKAP1 [PMID 1652056, 7982920, 8052307, 9029085, 9307042, 9593664 and 35 more]; BTK, ITK [PMID 1652056, 7982920, 8052307, 9029085, 9307042, 9326591 and 24 more]; CYTH1 [PMID 1652056, 7982920, 8052307, 9029085, 9072969, 9307042 and 25 more]; CYTH2 [PMID 1652056, 7982920, 8052307, 9029085, 9072969, 9307042 and 27 more]; CYTH3 [PMID 1652056, 7982920, 8052307, 9029085, 9072969, 9307042 and 28 more]; DOK1 [PMID 1652056, 7982920, 8052307, 9029085, 9307042, 9593664 and 25 more]; EPS8, SOS1 [PMID 1652056, 7982920, 8052307, 9029085, 9307042, 9593664 and 29 more]; GAB1 [PMID 1652056, 7982920, 8052307, 9029085, 9307042, 9593664 and 28 more]; GSN [PMID 1652056, 7982920, 8052307, 8744948, 9029085, 9307042 and 24 more]; MTOR [PMID 1652056, 7982920, 8052307, 9029085, 9307042, 9593664 and 27 more]; PDPK1 [PMID 1652056, 7982920, 8052307, 9029085, 9307042, 9593664 and 25 more]; PIK3CA [PMID 1375946, 1381348, 1652056, 1718989, 7499247, 7513258 and 55 more]; RAC1 [PMID 1652056, 7627555, 7982920, 8052307, 9029085, 9307042 and 67 more]; RAF1 [PMID 1386920, 1639773, 1708096, 1990291, 1996324, 7758431 and 49 more]; SFN, YWHAB, YWHAE, YWHAG, YWHAH, YWHAQ, YWHAZ [PMID 7760835, 8601312, 10205168, 12932319, 15710605, 19541618 and 2 more]; SGK1 [PMID 1652056, 7982920, 8052307, 9029085, 9307042, 9593664 and 25 more]; VAV2 [PMID 1652056, 7982920, 8052307, 9029085, 9307042, 9438848 and 25 more]; WASF2 [PMID 1652056, 7982920, 8052307, 9029085, 9307042, 9593664 and 34 more].
ITGAV changes the state of CRK [PMID 18422604].
ITGB3 changes the state of CRK [PMID 18422604]; MAPK1, MAPK3 [PMID 1330321, 3287375, 7898932, 7992057, 8223433, 8226933 and 100 more].
ITK changes the state of ARFGAP1 [PMID 1708307, 8125934, 8316840, 8903320, 9115251, 9388229 and 14 more]; CALM1, CALM2, CALM3 [PMID 1708307, 8125934, 8316840, 8903320, 9115251, 9398617 and 16 more]; CHN2 [PMID 1708307, 8125934, 8316840, 8903320, 9115251, 9398617 and 14 more]; HRAS [PMID 1379346, 1708307, 7637786, 7684828, 7828890, 8125934 and 44 more]; KRAS [PMID 1708307, 8125934, 8316840, 8903320, 9115251, 9398617 and 16 more]; NFATC2 [PMID 1708307, 8125934, 8316840, 8903320, 9115251, 9398617 and 14 more]; NRAS [PMID 1379346, 1708307, 8125934, 8316840, 8903320, 9115251 and 24 more]; PRKCA [PMID 1708307, 7612269, 8034732, 8125934, 8316840, 8319594 and 28 more]; PRKCB [PMID 1708307, 7612269, 8034732, 8125934, 8316840, 8319594 and 22 more]; PRKCD [PMID 1708307, 7499357, 7612269, 7935392, 8034732, 8125934 and 36 more]; PRKCE [PMID 1708307, 7612269, 7737351, 8034732, 8125934, 8316840 and 27 more]; PRKCG [PMID 1708307, 8125934, 8316840, 8319594, 8903320, 9115251 and 16 more]; PRKCH [PMID 1708307, 8125934, 8316840, 8319594, 8903320, 9115251 and 14 more]; PRKCQ [PMID 1708307, 3919143, 7612269, 8034732, 8125934, 8316840 and 29 more]; PRRT2 [PMID 1708307, 8125934, 8316840, 8903320, 9115251, 9398617 and 15 more]; RASGRP1 [PMID 1708307, 7612269, 8034732, 8125934, 8316840, 8903320 and 23 more]; RASGRP2 [PMID 1708307, 7612269, 8034732, 8125934, 8316840, 8903320 and 23 more]; RRAS [PMID 1708307, 8125934, 8316840, 8903320, 9115251, 9228027 and 22 more]; TRPC3 [PMID 1708307, 7612269, 8034732, 8125934, 8316840, 8903320 and 21 more].
JAK2 changes the state of MAPK1 [PMID 1330321, 1883394, 7651428, 7898932, 7992057, 8125934 and 918 more]; MAPK3 [PMID 1330321, 1835084, 1883394, 7535768, 7651428, 7687743 and 1053 more]; PIK3CA [PMID 1375946, 1381348, 1718989, 7499247, 7499365, 7508938 and 58 more]; PIK3CB, PIK3CG, PIK3R6 [PMID 7637810, 8086421, 8090789, 8382774, 9637919, 9722546 and 5 more]; PIK3R1 [PMID 1375946, 1381348, 1718989, 7499247, 7499365, 7508938 and 59 more]; PRKCA [PMID 1883394, 7612269, 8034732, 8125934, 8486706, 8903320 and 27 more]; SPHK1 [PMID 1883394, 8125934, 9846481, 10463951, 10677043, 11287959 and 11 more]; STAT3 [PMID 7510216, 7512451, 7521688, 7574495, 7722452, 8140422 and 466 more]; VAV2 [PMID 1374684, 1381348, 2466336, 2833705, 7543144, 7624799 and 129 more].
Each of KIRREL1, NPHS1, NPHS2 changes the state of ARFGAP1 [PMID 1708307, 8125934, 8316840, 8903320, 9115251, 9388229 and 14 more]; CALM1, CALM2, CALM3 [PMID 1708307, 8125934, 8316840, 8903320, 9115251, 9398617 and 16 more]; CHN2 [PMID 1708307, 8125934, 8316840, 8903320, 9115251, 9398617 and 14 more]; HRAS [PMID 1379346, 1708307, 7637786, 7684828, 7828890, 8125934 and 44 more]; KRAS [PMID 1708307, 8125934, 8316840, 8903320, 9115251, 9398617 and 16 more]; NFATC2 [PMID 1708307, 8125934, 8316840, 8903320, 9115251, 9398617 and 14 more]; NRAS [PMID 1379346, 1708307, 8125934, 8316840, 8903320, 9115251 and 24 more]; PRKCA [PMID 1708307, 8125934, 8316840, 8319594, 8486706, 8903320 and 22 more]; PRKCB, PRKCG [PMID 1708307, 8125934, 8316840, 8319594, 8903320, 9115251 and 16 more]; PRKCD [PMID 1708307, 7935392, 8125934, 8316840, 8319594, 8903320 and 20 more]; PRKCE [PMID 1708307, 7737351, 8125934, 8316840, 8319594, 8486706 and 20 more]; PRKCH [PMID 1708307, 8125934, 8316840, 8319594, 8903320, 9115251 and 14 more]; PRKCQ [PMID 1708307, 3919143, 8125934, 8316840, 8319594, 8903320 and 20 more]; PRRT2 [PMID 1708307, 8125934, 8316840, 8903320, 9115251, 9398617 and 15 more]; RASGRP1 [PMID 1708307, 8125934, 8316840, 8903320, 9115251, 9398617 and 15 more]; RASGRP2 [PMID 1708307, 8125934, 8316840, 8903320, 9115251, 9398617 and 15 more]; RRAS [PMID 1708307, 8125934, 8316840, 8903320, 9115251, 9228027 and 22 more]; TRPC3 [PMID 1708307, 8125934, 8316840, 8903320, 9115251, 9398617 and 14 more].